Protein: PKH2
Species: Saccharomyces cerevisiae S288C
Database: Gene Ontology annotations (SGD)
Regulator gene: S000005460, serine/threonine protein kinase PKH2

Targets (2):
- PKC1 (S000000201), protein kinase C: target of protein kinase activity, direct assay, PMID 10567559
- VPS27 (S000005289), ESCRT-0 subunit protein VPS27: target of protein serine/threonine kinase activity, direct assay, PMID 22918958
